Data on one enzyme class from the literature (BRENDA)

Natural substrates and products:
- the enzyme is expressed constitutively; Archaeoglobus fulgidus [Pagala 2002]
- (R)-lactate + acceptor -> pyruvate + reduced acceptor; Candidatus Caldarchaeum subterraneum [Satomura 2018b]
- (R)-lactate + acceptor -> pyruvate + reduced acceptor (cytochrome c, ubiquinone and O2 are possible physiological electron acceptors); Oryctolagus cuniculus [Cammack 1975]
- (R)-lactate + acceptor -> pyruvate + reduced acceptor (enzyme acts on a variety of (R)-2-hydroxy acids); Oryctolagus cuniculus [Tubbs 1959, Cammack 1975]

Substrates and products:
- D-glycerate, D-alanine, D-leucine, 2-hydroxyisobutyrate, L-lactate, L-alanine, and L-leucine are inert as the electron donor. Ferricyanide, benzyl viologen, and methylene blue are inert as electron acceptors; Aeropyrum pernix, Thermoproteus tenax, Aeropyrum pernix ATCC 700893, Thermoproteus tenax DSM 2078, Thermoproteus tenax ATCC 35583 [Satomura 2018a]
- L-lactate, glycolate, L-tartrate, citrate, glyoxylate, 2-hydroxyisobutyrate, D-glycerate and D-2-phosphoglycerate are inert as electron donors. Benzyl viologen and methylene blue are inert as electron acceptors; Sulfurisphaera tokodaii, Sulfurisphaera tokodaii 7 [Satomura 2008]
- methylene blue, dimethylnaphthoquinone, NAD+, and horse heart cytochrome c do not serve as electron acceptors for the purified enzyme; Archaeoglobus fulgidus [Reed 1999]
- no acceptors: ferricyanide, benzyl viologen, and methylene blue; Thermoproteus tenax, Thermoproteus tenax DSM 2078, Thermoproteus tenax ATCC 35583 [Satomura 2018a]
- no substrates: D-alanine, pyruvate, D-glucose, L-alanine, ethanol and L-lactate; Candidatus Caldarchaeum subterraneum [Satomura 2018b]
- (R)-2-hydroxybutanoate + 2,6-dichlorophenolindophenol -> 2-oxobutanoate + reduced 2,6-dichlorophenolindophenol (preferred substrate); Candidatus Caldarchaeum subterraneum [Satomura 2018b]
- (R)-2-hydroxybutyrate + oxidized 2,6-dichlorophenolindophenol -> 2-oxobutyrate + reduced 2,6-dichlorophenolindophenol (97% of the activity compared to (R)-lactate); Sulfurisphaera tokodaii, Sulfurisphaera tokodaii 7 [Satomura 2008]
- (R)-2-hydroxybutyrate + oxidized 2,6-dichlorophenolindophenol -> 2-oxobutyrate + reduced 2,6-dichlorophenolindophenol (relative activity is 46% compared to D-lactate); Candidatus Caldarchaeum subterraneum [Satomura 2018b]
- (R)-lactate + 2,6-dichlorophenolindophenol -> pyruvate + reduced 2,6-dichlorophenolindophenol (preferred substrate); Candidatus Caldarchaeum subterraneum [Satomura 2018b]
- (R)-lactate + 3-[4,5-dimethylthiazol-2-yl]-2,5-diphenyltetrazolium bromide -> pyruvate + ?; Aeropyrum pernix, Thermoproteus tenax, Aeropyrum pernix ATCC 700893 [Satomura 2018a]
- (R)-lactate + acceptor -> pyruvate + reduced acceptor (acceptors: 2,6-dichlorophenolindophenol, phenazine methosulfate, ferricyanide); Oryctolagus cuniculus [Tubbs 1959, Cammack 1975]
- (R)-lactate + acceptor -> pyruvate + reduced acceptor (cytochrome c, ubiquinone and O2 are possible physiological acceptors); Oryctolagus cuniculus [Cammack 1975]
- (R)-lactate + acceptor -> pyruvate + reduced acceptor (no activity with glycolate, 3-methylpentanoate, phenylglycolate, phenyllactate, 3-phosphoglycerate, 6-phosphoglycerate); Oryctolagus cuniculus [Cammack 1975]
- (R)-lactate + acceptor <=> pyruvate + reduced acceptor; Proteus vulgaris [Trautwein 1994, Hekmat 1999]
- (R)-lactate + ferricyanide -> pyruvate + ferrocyanide (ferricyanide is the preferred electron acceptor); Sulfurisphaera tokodaii, Sulfurisphaera tokodaii 7 [Satomura 2008]
- (R)-lactate + ferricyanide -> pyruvate + ferrocyanide + H+; Candidatus Caldarchaeum subterraneum [Satomura 2018b]
- (R)-lactate + oxidized 2,6-dichlorophenolindophenol -> pyruvate + reduced 2,6-dichlorophenolindophenol; Aeropyrum pernix, Thermoproteus tenax, Aeropyrum pernix ATCC 700893, Thermoproteus tenax DSM 2078, Thermoproteus tenax ATCC 35583 [Satomura 2018a]
- (R)-lactate + oxidized 2,6-dichlorophenolindophenol -> pyruvate + reduced 2,6-dichlorophenolindophenol ((R)-lactate is the most preferred substrate, followed by (R)-2-hydroxybutyrate. D-Alanine, pyruvate, D-glucose, L-alanine, ethanol and L-lactate are inert as electron donors. Benzyl viologen and methylene blue are inert as electron acceptors); Candidatus Caldarchaeum subterraneum [Satomura 2018b]
- (R)-lactate + oxidized 2,6-dichlorophenolindophenol -> pyruvate + reduced 2,6-dichlorophenolindophenol (activity is 59% compared to the activity with ferricyanide); Sulfurisphaera tokodaii, Sulfurisphaera tokodaii 7 [Satomura 2008]
- (R)-lactate + oxidized 2,6-dichlorophenolindophenol -> pyruvate + reduced 2,6-dichlorophenolindophenol (no activity with L-lactate); Archaeoglobus fulgidus [Reed 1999]
- (R)-lactate + oxidized 3-[4,5-dimethylthiazol-2-yl]-2,5-diphenyl tetrazolium -> pyruvate + reduced 3-[4,5-dimethylthiazol-2-yl]-2,5-diphenyl tetrazolium; Archaeoglobus fulgidus [Reed 1999]
- (R)-lactate + oxidized 3-[4,5-dimethylthiazol-2-yl]-2,5-diphenyltetrazolium bromide -> pyruvate + reduced 3-[4,5-dimethylthiazol-2-yl]-2,5-diphenyltetrazolium bromide; Candidatus Caldarchaeum subterraneum [Satomura 2018b]
- (R)-lactate + oxidized 3-[4,5-dimethylthiazol-2-yl]-2,5-diphenyltetrazolium bromide -> pyruvate + reduced 3-[4,5-dimethylthiazol-2-yl]-2,5-diphenyltetrazolium bromide (activity is 29% compared to the activity with ferricyanide); Sulfurisphaera tokodaii, Sulfurisphaera tokodaii 7 [Satomura 2008]
- (R)-lactate + phenazine methosulfate p-iodonitrotetrazolium -> pyruvate + ?; Aeropyrum pernix, Aeropyrum pernix ATCC 700893 [Satomura 2018a]
- 2(R)-hydroxybutanoate + acceptor -> 2-oxobutanoate + reduced acceptor; Oryctolagus cuniculus [Cammack 1975]
- 2(R)-hydroxyheptanoate + acceptor -> 2-oxoheptanoate + reduced acceptor; Oryctolagus cuniculus [Cammack 1975]
- 2(R)-hydroxyhexanoate + acceptor -> 2-oxohexanoate + reduced acceptor; Oryctolagus cuniculus [Cammack 1975]
- 2(R)-hydroxyoctanoate + acceptor -> 2-oxooctanoate + reduced acceptor; Oryctolagus cuniculus [Cammack 1975]
- 2(R)-hydroxypentanoate + acceptor -> 2-oxopentanoate + reduced acceptor; Oryctolagus cuniculus [Cammack 1975]
- D-gluconate + acceptor <=> 2-oxo-gluconate + reduced acceptor; Proteus vulgaris [Trautwein 1994]
- D-glucose 6-phosphate + acceptor <=> ?; Proteus vulgaris [Trautwein 1994]
- D-glycerate + acceptor -> hydroxypyruvate + reduced acceptor; Oryctolagus cuniculus [Cammack 1975]
- D-lactate + 2,6-dichloroindophenol -> pyruvate + reduced 2,6-dichloroindophenol; Thermoproteus tenax, Thermoproteus tenax DSM 2078, Thermoproteus tenax ATCC 35583 [Satomura 2018a]
- D-lactate + 3-[4,5-dimethylthiazol-2-yl]-2,5-diphenyltetrazolium bromide -> pyruvate + reduced 3-[4,5-dimethylthiazol-2-yl]-2,5-diphenyltetrazolium bromide; Thermoproteus tenax, Thermoproteus tenax DSM 2078, Thermoproteus tenax ATCC 35583 [Satomura 2018a]
- D-lactate + phenazine methosulfate p-iodonitrotetrazolium -> pyruvate + reduced phenazine methosulfate p-iodonitrotetrazolium; Thermoproteus tenax [Satomura 2018a]
- D-malate + acceptor -> oxaloacetate + reduced acceptor; Oryctolagus cuniculus [Cammack 1975]
- D-tartrate + acceptor -> 2-oxo-3-hydroxybutanoate + reduced acceptor (poor substrate); Oryctolagus cuniculus [Cammack 1975]
- meso-tartrate + acceptor -> 2-oxo-3-hydroxybutanoate + reduced acceptor (good substrate); Oryctolagus cuniculus [Cammack 1975]
- N-acetylneuraminate + acceptor <=> ?; Proteus vulgaris [Trautwein 1994]
- phenylpyruvate + reduced acceptor <=> phenyl-(R)-lactate + acceptor; Proteus vulgaris [Trautwein 1994]

Cofactors:
- molybenum-containing Fe-S-enzyme without an additional prosthetic group such as flavin or cytochrome c, enzyme contains one molybdenum, four iron and four sulfur atoms per subunit; Proteus vulgaris [Trautwein 1994]
- 2,6-dichlorophenolindophenol; Oryctolagus cuniculus [Tubbs 1959, Cammack 1975]
- anthraquinone-2,6-disulfonate (artificial electron acceptor); Proteus vulgaris [Trautwein 1994]
- cytochrome c (possible physiological acceptor); Oryctolagus cuniculus [Tubbs 1959, Cammack 1975]
- FAD; Archaeoglobus fulgidus, Thermoproteus tenax, Candidatus Caldarchaeum subterraneum [Pagala 2002, Satomura 2018a, Satomura 2018b]
- FAD (cofactor); Candidatus Caldarchaeum subterraneum [Satomura 2018b]
- FAD (flavoprotein, 2 molecules per molecule of enzyme, not replaceable by FMN or riboflavin); Oryctolagus cuniculus [Cammack 1975]
- FAD (flavoprotein. FAD binds to apoprotein with a 1:1 stoichiometry and is essential for activity. Although the cofactor is tightly associated with the enzyme, it is not covalently attached); Archaeoglobus fulgidus [Reed 1999]
- FAD (prosthetic group); Sulfurisphaera tokodaii [Satomura 2008]
- FAD (reversibly binds FAD. Loose binding of FAD); Aeropyrum pernix, Thermoproteus tenax [Satomura 2018a]
- molybdopterin mononucleotide; Proteus vulgaris [Trautwein 1994]
- phenazine methosulfate; Oryctolagus cuniculus [Tubbs 1959, Cammack 1975]
- ubiquinone (possible physiological acceptor); Oryctolagus cuniculus [Cammack 1975]

Metals and ions:
- KCN (raises dehydrogenase activity of freshly prepared kidney extracts); Oryctolagus cuniculus [Tubbs 1959]
- Molybdenum (molybdenum containing enzyme); Proteus vulgaris [Trautwein 1994]
- Zn2+ (the enzyme contains 1 mol of Zn2+ per mol of protein); Archaeoglobus fulgidus [Reed 1999]

Activators (+):
- NAD+ or NADP+ do not act as acceptors; Oryctolagus cuniculus [Cammack 1975]
- ageing of extracts increases dehydrogenase activity; Oryctolagus cuniculus [Tubbs 1959]
- 3-[(3-cholamidopropyl)-dimethylammonio]-1-propanesulfonate (stimulates); Archaeoglobus fulgidus [Reed 1999]
- ferricyanide; Oryctolagus cuniculus [Tubbs 1959]
- ferricyanide (100 mM, 2.2fold increase in enzyme activity); Oryctolagus cuniculus [Cammack 1975]
- methylene blue; Oryctolagus cuniculus [Tubbs 1959, Cammack 1975]
- n-dodecyl beta-D-maltoside (stimulates); Archaeoglobus fulgidus [Reed 1999]
- O2 (no appreciable O2 uptake in absence of electron carrier); Oryctolagus cuniculus [Tubbs 1959]
- O2 (possible physiological acceptor); Oryctolagus cuniculus [Cammack 1975]
- phenazine methosulfate (stimulates); Archaeoglobus fulgidus [Reed 1999]
- Triton X-100 (stimulates); Archaeoglobus fulgidus [Reed 1999]

Inhibitors (-):
- 1,10-phenanthroline (inactivation during preincubation at 0°C; progressive inactivation, substrate decreases rate of inactivation); Oryctolagus cuniculus [Cammack 1975]
- 1,10-phenanthroline (inhibition potentiated by KCN); Oryctolagus cuniculus [Tubbs 1959]
- 4-chloromercuribenzoate (1 mM, 62% loss of activity); Sulfurisphaera tokodaii [Satomura 2008]
- CoCl2 (1 mM, 78% loss of activity); Sulfurisphaera tokodaii [Satomura 2008]
- Cu2+ (strong); Oryctolagus cuniculus [Tubbs 1959]
- CuCl2 (1 mM, complete loss of activity); Sulfurisphaera tokodaii [Satomura 2008]
- EDTA; Oryctolagus cuniculus [Tubbs 1959]
- EDTA (progressive inactivation, substrate decreases rate of inactivation); Oryctolagus cuniculus [Cammack 1975]
- Hg2+ (strong); Oryctolagus cuniculus [Tubbs 1959]
- HgCl2 (1 mM, 93% loss of activity); Sulfurisphaera tokodaii [Satomura 2008]
- KCN (5 mM, 50% inhibition after 7 min, complete inhibition after 1 h); Proteus vulgaris [Trautwein 1994]
- KCN (competitive, reversible); Oryctolagus cuniculus [Cammack 1975]
- KCN (potentiates inhibition of 1,10-phenanthroline); Oryctolagus cuniculus [Tubbs 1959]
- L-lactate (weak); Oryctolagus cuniculus [Cammack 1975]
- MnCl2 (1 mM, complete loss of activity); Sulfurisphaera tokodaii [Satomura 2008]
- oxalate (1 mM, addition of Tris buffered oxalate to a reaction mixture inhibits activity); Archaeoglobus fulgidus [Reed 1999]
- oxalate (competitive); Oryctolagus cuniculus [Cammack 1975]
- oxaloacetate (competitive to acceptor); Oryctolagus cuniculus [Cammack 1975]
- p-chloromercuribenzoate (strong); Oryctolagus cuniculus [Tubbs 1959]
- pyruvate (competitive inhibitor to acceptor); Oryctolagus cuniculus [Cammack 1975]
- Tris (slight inhibition above 30 mM); Archaeoglobus fulgidus [Reed 1999]

KM:
- 0.091 mM for (R)-lactate (pH 8.5, 60°C, cosubstrate: 2,6-dichlorophenolindophenol); Sulfurisphaera tokodaii [Satomura 2008]
- 0.15 mM for (R)-lactate (pH 8.5, 60°C); Archaeoglobus fulgidus [Reed 1999]
- 0.156 mM for (R)-lactate (pH 8.5, 60°C, cosubstrate: 3-[4,5-dimethylthiazol-2-yl]-2,5-diphenyltetrazolium bromide); Sulfurisphaera tokodaii [Satomura 2008]
- 0.247 mM for oxidized 3-[4,5-dimethylthiazol-2-yl]-2,5-diphenyltetrazolium bromide (pH 8.5, 60°C, cosubstrate: (R)-lactate); Sulfurisphaera tokodaii [Satomura 2008]
- 0.605 mM for (R)-lactate (pH 7.0, 60°C, electron acceptor: oxidized 2,6-dichlorophenolindophenol); Candidatus Caldarchaeum subterraneum [Satomura 2018b]
- 1 mM for D-malate; Oryctolagus cuniculus [Cammack 1975]
- 1.1 mM for (R)-lactate (pH 7.0, 60°C); Thermoproteus tenax [Satomura 2018a]
- 1.1 mM for D-lactate (60°C, pH not specified in the publication); Thermoproteus tenax [Satomura 2018a]
- 2 mM for D-lactate; Oryctolagus cuniculus [Cammack 1975]
- 3.4 mM for D-lactate; Oryctolagus cuniculus [Tubbs 1959]
- 4 mM for (R)-lactate (pH 7.0, 60°C); Aeropyrum pernix [Satomura 2018a]

Specific activity:
- 0.85 µmol/min/mg (pH 7.0, 60°C); Thermoproteus tenax [Satomura 2018a]
- 1800 µmol/min/mg (600000 Da form of the enzyme); Proteus vulgaris [Trautwein 1994]
- 270 µmol/min/mg (80000 Da form of the enzyme); Proteus vulgaris [Trautwein 1994]
- 3.18 µmol/min/mg (pH 7.0, 60°C); Candidatus Caldarchaeum subterraneum [Satomura 2018b]
- 7.4 µmol/min/mg; Oryctolagus cuniculus [Cammack 1975]

Localisation:
- membrane (more than 85% of the enzyme is associated with the membrane, integral membrane protein, a significant portion including part of the FAD-binding pocket, is outside the membrane facing the S-layer. NADH oxidase (NoxA2) co-localized to the same sites in the membrane (NoxA2) may protect proteins involved in electron transfer by reducing O2 to H2O2 or H2O); Archaeoglobus fulgidus [Pagala 2002]
- mitochondrion; Oryctolagus cuniculus [Tubbs 1959]
- particle-bound; Oryctolagus cuniculus [Cammack 1975]

Source tissue:
- culture condition:anaerobic and sulfate-thiosulfate-lactate-grown cell; Archaeoglobus fulgidus [Pagala 2002]
- culture condition:pyruvate-grown cell; Archaeoglobus fulgidus [Pagala 2002]
- kidney; Oryctolagus cuniculus [Tubbs 1959, Cammack 1975]
- liver; Oryctolagus cuniculus [Tubbs 1959]
- liver (ubiquitously expressed in heart, brain, placenta, lung, skeletal muscle, kidney, pancreas and colon, highest expression in liver); Homo sapiens [Huang 2000]

Subunits:
- dimer (2 * 51000, SDS-PAGE); Candidatus Caldarchaeum subterraneum [Satomura 2018b]
- homodimer (2 * 48000, SDS-PAGE); Sulfurisphaera tokodaii, Thermoproteus tenax [Satomura 2008, Satomura 2018a]
- homodimer (2 * 49715, calculated from sequence); Sulfurisphaera tokodaii [Satomura 2008]
- homodimer (2 * 51000, SDS-PAGE); Candidatus Caldarchaeum subterraneum [Satomura 2018b]
- oligomer (x * 80000, probably octamer, SDS-PAGE); Proteus vulgaris [Trautwein 1994]

Molecular weight:
- 102000 Da (gel filtration); Oryctolagus cuniculus [Cammack 1975]
- 114000 Da (gel filtration); Candidatus Caldarchaeum subterraneum [Satomura 2018b]
- 120000 Da (gel filtration); Thermoproteus tenax [Satomura 2018a]
- 180000-600000 Da (gel filtration, native PAGE); Proteus vulgaris [Trautwein 1994]
- 48000 Da (2 * 48000, SDS-PAGE); Sulfurisphaera tokodaii [Satomura 2008]
- 48000 Da (SDS-PAGE); Thermoproteus tenax [Satomura 2018a]
- 49715 Da (2 * 49715, calculated from sequence); Sulfurisphaera tokodaii [Satomura 2008]
- 80000 Da (x * 80000, probably octamer, SDS-PAGE); Proteus vulgaris [Trautwein 1994]
- 93000 Da (non-denaturing PAGE); Sulfurisphaera tokodaii [Satomura 2008]

pH optimum:
- 6.5 (and below for malate as substrate); Oryctolagus cuniculus [Cammack 1975]
- 7; Thermoproteus tenax [Satomura 2018a]
- 7.5; Aeropyrum pernix [Satomura 2018a]
- 8 (in a 25 mM Tris buffer at 60°C); Archaeoglobus fulgidus [Reed 1999]
- 8.1; Oryctolagus cuniculus [Tubbs 1959]
- 8.5 (60°C); Sulfurisphaera tokodaii [Satomura 2008]
- 8.6 (D-lactate as substrate); Oryctolagus cuniculus [Cammack 1975]
- 9; Candidatus Caldarchaeum subterraneum [Satomura 2018b]

pH range:
- 6.5-9 (pH 6.5: about 50% of maximal activity, pH 9.0: about 50% of maximal activity); Sulfurisphaera tokodaii [Satomura 2008]
- 7-9.5 (pH 7.0: about 30% of maximal activit, pH 9.5: about 55% of maximal activity); Archaeoglobus fulgidus [Reed 1999]

Temperature optimum:
- 20 °C (assay at); Oryctolagus cuniculus [Tubbs 1959]
- 30 °C; Oryctolagus cuniculus [Cammack 1975]
- 30 °C (assay at); Oryctolagus cuniculus [Tubbs 1959]
- 60 °C (assay at); Sulfurisphaera tokodaii, Archaeoglobus fulgidus [Satomura 2008, Reed 1999]
- 80 °C; Sulfurisphaera tokodaii, Thermoproteus tenax [Satomura 2008, Satomura 2018a]
- 80 °C (above 80°C); Aeropyrum pernix, Thermoproteus tenax [Satomura 2018a]
- 90 °C; Archaeoglobus fulgidus [Reed 1999]

Temperature range:
- 25-95 °C (25°C: 8% of maximal activity, 95°C: about 75% of maximal activity); Archaeoglobus fulgidus [Reed 1999]

pH stability:
- 4-10 (50°C, 30 min, more than 70% residual activity); Thermoproteus tenax [Satomura 2018a]
- 4-11 (the enzyme retains more than 70% activity after incubation at 50°C for 30 min); Aeropyrum pernix, Thermoproteus tenax [Satomura 2018a]
- 5 (30 min, 50°C, 40% loss of activity); Candidatus Caldarchaeum subterraneum [Satomura 2018b]
- 6 (30 min, 50°C, no loss of activity); Candidatus Caldarchaeum subterraneum [Satomura 2018b]
- 6.5-10 (50°C, 30 min, enzyme retains full activity); Sulfurisphaera tokodaii [Satomura 2008]
- 8 (30 min, 50°C, no loss of activity); Candidatus Caldarchaeum subterraneum [Satomura 2018b]
- 8 (in 25 mM Tris buffer at 4°C stable for weeks); Oryctolagus cuniculus [Cammack 1975]
- 9 (30 min, 50°C, 40% loss of activity); Candidatus Caldarchaeum subterraneum [Satomura 2018b]

Thermal stability:
- 100 °C (10 min, loss of activity); Thermoproteus tenax [Satomura 2018a]
- 50 °C (30 min, pH 6.0 or pH 8.0, no loss of activity); Candidatus Caldarchaeum subterraneum [Satomura 2018b]
- 70 °C (10 min, no loss of acitvity); Candidatus Caldarchaeum subterraneum [Satomura 2018b]
- 70 °C (retains full activity after incubation for 10 min at 70°C); Candidatus Caldarchaeum subterraneum [Satomura 2018b]
- 80 °C (10 min below 80°C, 80% residual activity); Thermoproteus tenax [Satomura 2018a]
- 80 °C (10 min, 30% loss of activity); Candidatus Caldarchaeum subterraneum [Satomura 2018b]
- 80 °C (10 min, enzyme retains full activity); Sulfurisphaera tokodaii [Satomura 2008]
- 80 °C (enzyme retains full activity after incubation for 10 min); Aeropyrum pernix, Thermoproteus tenax [Satomura 2018a]
- 83 °C (half-life: 105 min); Archaeoglobus fulgidus [Reed 1999]
- 85 °C (10 min, more than 60% loss of activity); Sulfurisphaera tokodaii [Satomura 2008]
- 90 °C (10 min, 90% loss of activity); Candidatus Caldarchaeum subterraneum [Satomura 2018b]

Stability:
- oxalate stabilizes; Oryctolagus cuniculus [Cammack 1975]

Storage:
- 0°C, as precipitate in ammonium sulfate stable for months; Oryctolagus cuniculus [Cammack 1975]
- 4°C, in 25 mM Tris buffer, pH 8.0, stable for weeks; Oryctolagus cuniculus [Cammack 1975]

Oxidation stability:
- oxygen-sensitive enzyme, has to be handled in the presence of detergent and absence of oxygen, if stirred under air at room temperatures 50% activity are lost within 30 min, the residual activity has a half-life of 10 h; Proteus vulgaris [Trautwein 1994]

Crystal structure:
- hanging-drop vapour-diffusion method with polyethylene glycol 8000 as the precipitant. The crystals belong to the monoclinic space group P2(1), with unit-cell parameters a = 63.4, b = 119.4, c = 70.2 A, beta = 112.0°, and diffract to 2.0 A resolution; Aeropyrum pernix [Shibahara 2011]

Cloning:
- expression as part of a fusion protein with maltose-binding protein in Escherichia coli; Archaeoglobus fulgidus [Reed 1999]
- expression in Escherichia coli; Sulfurisphaera tokodaii, Aeropyrum pernix, Thermoproteus tenax, Candidatus Caldarchaeum subterraneum [Satomura 2008, Shibahara 2011, Satomura 2018a, Satomura 2018b]
- expression in Escherichia coli, gene is localized on chromosome 9q between marker WI-3028 and WI-93330; Homo sapiens [Huang 2000]
- overexpressed in Escherichia coli; Candidatus Caldarchaeum subterraneum [Satomura 2018b]

Purification:
- DEAE-cellulose, hydroxyapatite, gel filtration; Proteus vulgaris [Trautwein 1994]

Application:
- analysis (D-lactate content is of great interest for food analysis. A D-lactate sensing system using a thermostable dye-linked D-lactate dehydrogenase (Dye-DLDH) is developed. The electrode for detection of D-lactate is prepared by immobilizing the thermostable Dye-DLDH and multi-walled carbon nanotube (MWCNT) within Nafion membrane. The electrocatalytic response of the electrode is clearly observed upon exposure to D-lactate. The electrode response to D-lactate is linear within the concentration range of 0.03-2.5 mM, and it shows little reduction in responsiveness after 50 days); Candidatus Caldarchaeum subterraneum [Satomura 2018b]
- analysis (construction of a D-Lactate electrochemical biosensor. The electrode for detection of D-lactate is prepared by immobilizing dye-linked D-LDH and multi-walled carbon nanotube within Nafion membrane. The electrode response to D-lactate is linear within the concentration range of 0.03-2.5 mM, and it shows little reduction in responsiveness after 50 days); Candidatus Caldarchaeum subterraneum [Satomura 2018b]
- diagnostics (D-lactate content is of great interest for clinical diagnosis. A D-lactate sensing system using a thermostable dye-linked D-lactate dehydrogenase (Dye-DLDH) is developed. The electrode for detection of D-lactate is prepared by immobilizing the thermostable Dye-DLDH and multi-walled carbon nanotube (MWCNT) within Nafion membrane. The electrocatalytic response of the electrode is clearly observed upon exposure to D-lactate. The electrode response to D-lactate is linear within the concentration range of 0.03-2.5 mM, and it shows little reduction in responsiveness after 50 days); Candidatus Caldarchaeum subterraneum [Satomura 2018b]
- synthesis (production of pyruvate in an enzyme-membrane reactor); Proteus vulgaris [Hekmat 1999]

Enzyme: EC 1.1.99.6: D-lactate dehydrogenase (acceptor).
Synonyms: AF0394, APE_0487, CSUB_C1080, D-2-hydroxy acid dehydrogenase, dehydrogenase, D-2-hydroxy acid, Dld enzyme, dye-DLDH, dye-linked D-lactate dehydrogenase, ST0649, TTX_0794
BRENDA pathways: alanine metabolism
KEGG pathways: Pyruvate metabolism
MetaCyc pathways: L-ascorbate biosynthesis VIII (engineered pathway); glucose degradation (oxidative)
Protein:
- Oryctolagus cuniculus, Proteus vulgaris, Homo sapiens [Tubbs 1959, Cammack 1975, Trautwein 1994, Hekmat 1999, Huang 2000]
- dld (O29853); Archaeoglobus fulgidus [Pagala 2002, Reed 1999]
- dld (Q974L0); Sulfurisphaera tokodaii, Sulfurisphaera tokodaii 7 [Satomura 2008]
- E6N788 (E6N788: cf. EC 1.1.3.15); Candidatus Caldarchaeum subterraneum [Satomura 2018b]
- loxD (Q9YEU4); Aeropyrum pernix, Aeropyrum pernix DSM 11879, Aeropyrum pernix ATCC 700893 [Shibahara 2011, Satomura 2018a]
- TTX_0794 (G4RPF4); Thermoproteus tenax, Thermoproteus tenax ATCC 35583, Thermoproteus tenax DSM 2078 [Satomura 2018a]
Names used:
- AF0394; Archaeoglobus fulgidus [Reed 1999]
- APE_0487; Aeropyrum pernix [Shibahara 2011]
- CSUB_C1080; Candidatus Caldarchaeum subterraneum [Satomura 2018b]
- Dld enzyme; Archaeoglobus fulgidus [Reed 1999]
- dye-DLDH; Aeropyrum pernix, Thermoproteus tenax, Candidatus Caldarchaeum subterraneum [Satomura 2018a, Satomura 2018b]
- dye-linked D-lactate dehydrogenase; Sulfurisphaera tokodaii, Aeropyrum pernix, Thermoproteus tenax, Candidatus Caldarchaeum subterraneum [Satomura 2008, Shibahara 2011, Satomura 2018a, Satomura 2018b]
- ST0649; Sulfurisphaera tokodaii [Satomura 2008]
- TTX_0794; Thermoproteus tenax [Satomura 2018a]

References:
[Tubbs 1959] Tubbs, P.K.; Greville, G.D. Dehydrogenation of D-lactate by a soluble enzyme from kidney mitochondria (1959), Biochim. Biophys. Acta, 34, 290-291.
[Cammack 1975] Cammack, R. D-2-hydroxy acid dehydrogenase from animal tissue (1975), Methods Enzymol., 41, 323-329.
[Trautwein 1994] Trautwein, T.; Krauss, F.; Lottspeich, F.; Simon, H. The (2R)-hydroxycarboxylate-viologen-oxidoreductase from Proteus vulgaris is a molybdenum-containing iron-sulphur protein (1994), Eur. J. Biochem., 222, 1025-1032.
[Hekmat 1999] Hekmat, D.; Danninger, J.; Simon, H.; Vortmeyer, D. Production of pyruvate from (R)-lactate in an enzyme-membrane reactor with coupled electrochemical regeneration of the artificial mediator anthraquinone-2,6-disulfonate (1999), Enzyme Microb. Technol., 24, 471-479.
[Huang 2000] Huang, T.; Yang, W.; Pereira, A.C.; Craigen, W.J.; Shih, V.E. Cloning and characterization of a putative human D-2-hydroxyacid dehydrogenase in chromosome 9q (2000), Biochem. Biophys. Res. Commun., 268, 298-301.
[Satomura 2008] Satomura, T.; Kawakami, R.; Sakuraba, H.; Ohshima, T. A novel flavin adenine dinucleotide (FAD) containing D-lactate dehydrogenase from the thermoacidophilic crenarchaeota Sulfolobus tokodaii strain 7: purification, characterization and expression in Escherichia coli (2008), J. Biosci. Bioeng., 106, 16-21.
[Shibahara 2011] Shibahara, T.; Satomura, T.; Kawakami, R.; Ohshima, T.; Sakuraba, H. Crystallization and preliminary X-ray analysis of a dye-linked D-lactate dehydrogenase from the aerobic hyperthermophilic archaeon Aeropyrum pernix (2011), Acta Crystallogr. Sect. F, 67, 1425-1427.
[Pagala 2002] Pagala, V.R.; Park, J.; Reed, D.W.; Hartzell, P.L. Cellular localization of D-lactate dehydrogenase and NADH oxidase from Archaeoglobus fulgidus (2002), Archaea, 1, 95-104.
[Reed 1999] Reed, D.W.; Hartzell, P.L. The Archaeoglobus fulgidus D-lactate dehydrogenase is a Zn2+ flavoprotein (1999), J. Bacteriol., 181, 7580-7587.
[Satomura 2018a] Satomura, T.; Hayashi, J.; Ohshida, T.; Sakuraba, H.; Ohshima, T.; Suye, S.I. Enzymological characteristics of a novel archaeal dye-linked D-lactate dehydrogenase showing loose binding of FAD (2018), Extremophiles, 22, 975-981 .
[Satomura 2018b] Satomura, T.; Hayashi, J.; Sakamoto, H.; Nunoura, T.; Takaki, Y.; Takai, K.; Takami, H.; Ohshima, T.; Sakuraba, H.; Suye, S.I. D-Lactate electrochemical biosensor prepared by immobilization of thermostabledye-linked D-lactate dehydrogenase from Candidatus Caldiarchaeum subterraneum (2018), J. Biosci. Bioeng., 126, 425-430 .